ZDHHC14 (Homo sapiens): relations recorded in Comparative Toxicogenomics Database

ZDHHC14 is affected by 17beta-estradiol [PMID 31614463]; Arsenic [PMID 25304211]; FR900359 [PMID 37730182]; N(alpha)-methyl-L-tryptophan [PMID 31054353]; acrylamide [PMID 32763439]; aflatoxin B1 [PMID 19770486, 21641981, 27153756, 30157460]; aflatoxin M1 [PMID 30928695]; all-trans-retinoic acid [PMID 33167477]; aristolochic acid A [PMID 33212167]; benzene [PMID 19162166]; benzo[a]pyrene [PMID 19770486, 20064835, 20106945, 21632981, 21715664, 22316170 and 2 more]; benzo[a]pyrene diol epoxide I [PMID 26238291]; bisphenol A [PMID 28505145, 31601247, 36232920]; bisphenol F [PMID 31601247]; cisplatin [PMID 19561079, 25270620, 27392435]; copper(II) sulfate [PMID 19549813]; dexamethasone [PMID 25047013]; disodium selenite [PMID 18175754]; doxorubicin [PMID 29803840]; fulvestrant [PMID 31601247]; lead(0) [PMID 28903495]; methyl methanesulfonate [PMID 23649840]; paracetamol [PMID 21420995]; sunitinib [PMID 31533062]; tris(2-butoxyethyl) phosphate [PMID 29024780].
ZDHHC14 is affected by valproic acid [PMID 23179753, 24935251, 25979313, 29154799]; versicolorin A [PMID 32106047]; zinc sulfate [PMID 12756304].